Data on one enzyme class from the literature (BRENDA)
Reaction: 2-dehydro-3-deoxy-L-rhamnonate = pyruvate + (S)-lactaldehyde
Natural substrates and products in Escherichia coli: pyruvate + (S)-lactaldehyde -> 2-dehydro-3-deoxy-L-rhamnonate [Hernandez 2017, Hernandez 2018]
Substrates and products in Escherichia coli: 2-dehydro-3-deoxy-L-lyxonate -> ? [Rea 2008, Rakus 2008]; 2-dehydro-3-deoxy-L-mannonate -> ? [Rea 2008, Rakus 2008]; 2-dehydro-3-deoxy-L-rhamnonate -> pyruvate + (R)-lactaldehyde (2-dehydro-3-deoxy-L-rhamnonate i.e. 3,6-dideoxy-L-erythro-hex-2-ulosonate) [Rea 2008, Rakus 2008]; 4-hydroxy-2-oxoheptane-1,7-dioate -> ? [Rea 2008]; 4-hydroxy-2-oxohexanoate -> ? [Rea 2008]; 4-hydroxy-2-oxopentanoate -> ? [Rea 2008]; benzyl (1-oxobutan-2-yl)carbamate + 2-oxopropanoate -> (3S)-4-[[(benzyloxy)carbonyl]amino]-3-hydroxyhexanoate + (3R)-4-[[(benzyloxy)carbonyl]amino]-3-hydroxyhexanoate [Hernandez 2017]; benzyl (1-oxopropan-2-yl)carbamate + 2-oxopropanoate -> (3S)-4-[[(benzyloxy)carbonyl]amino]-3-hydroxypentanoate + (3R)-4-[[(benzyloxy)carbonyl]amino]-3-hydroxypentanoate [Hernandez 2017]; benzyl (2-oxoethyl)carbamate + 2-oxopropanoate -> (3S)-4-[[(benzyloxy)carbonyl]amino]-3-hydroxybutanoate + (3R)-4-[[(benzyloxy)carbonyl]amino]-3-hydroxybutanoate [Hernandez 2017]; benzyl (3-methyl-1-oxobutan-2-yl)carbamate + 2-oxopropanoate -> (3S)-4-[[(benzyloxy)carbonyl]amino]-3-hydroxy-5-methylhexanoate + (3R)-4-[[(benzyloxy)carbonyl]amino]-3-hydroxy-5-methylhexanoate [Hernandez 2017]; benzyl (3-oxopropyl)carbamate + 2-oxopropanoate -> (3R)-5-[[(benzyloxy)carbonyl]amino]-3-hydroxypentanoate + (3S)-5-[[(benzyloxy)carbonyl]amino]-3-hydroxypentanoate [Hernandez 2017]; benzyl (4-methyl-1-oxopentan-2-yl)carbamate + 2-oxopropanoate -> (3S)-4-[[(benzyloxy)carbonyl]amino]-3-hydroxy-6-methylheptanoate + (3R)-4-[[(benzyloxy)carbonyl]amino]-3-hydroxy-6-methylheptanoate [Hernandez 2017]; benzyl 2-formylpyrrolidine-1-carboxylate + 2-oxopropanoate -> (4S)-4-[1-[(benzyloxy)carbonyl]pyrrolidin-2-yl]-4-hydroxy-2-oxobutanoate + (4R)-4-[1-[(benzyloxy)carbonyl]pyrrolidin-2-yl]-4-hydroxy-2-oxobutanoate [Hernandez 2017]; benzyl [(3S)-3-methyl-1-oxopentan-2-yl]carbamate + 2-oxopropanoate -> (3S,5R)-4-[[(benzyloxy)carbonyl]amino]-3-hydroxy-5-methylheptanoate + (3R,5R)-4-[[(benzyloxy)carbonyl]amino]-3-hydroxy-5-methylheptanoate [Hernandez 2017]; 2-oxobutanoate + benzyl (2R)-2-formylpyrrolidine-1-carboxylate -> ? (50% conversion) [Hernandez 2018]; 2-oxobutanoate + benzyl (2S)-2-formylpyrrolidine-1-carboxylate -> ? (71% conversion) [Hernandez 2018]; 2-oxobutanoate + benzyl [(2R)-1-oxopropan-2-yl]carbamate -> ? (73-88% conversion) [Hernandez 2018]; 2-oxobutanoate + benzyl [(2S)-1-oxopropan-2-yl]carbamate -> ? (70-94% conversion) [Hernandez 2018]; 2-oxooctanoate + benzyl [(2R)-1-oxopropan-2-yl]carbamate -> ? (40% conversion) [Hernandez 2018]
Substrates and products in Escherichia coli: 2-oxooctanoate + benzyl [(2S)-1-oxopropan-2-yl]carbamate -> ? (30% conversion) [Hernandez 2018]; 2-oxopentanoate + benzyl (2R)-2-formylpyrrolidine-1-carboxylate -> ? (40% conversion) [Hernandez 2018]; 2-oxopentanoate + benzyl (2S)-2-formylpyrrolidine-1-carboxylate -> ? (45% conversion) [Hernandez 2018]; 2-oxopentanoate + benzyl [(2R)-1-oxopropan-2-yl]carbamate -> ? (95% conversion) [Hernandez 2018]; 2-oxopentanoate + benzyl [(2S)-1-oxopropan-2-yl]carbamate -> ? (91% conversion) [Hernandez 2018]; 4-(methylsulfanyl)-2-oxobutanoate + benzyl [(2R)-1-oxopropan-2-yl]carbamate -> ? (91% conversion) [Hernandez 2018]; 4-(methylsulfanyl)-2-oxobutanoate + benzyl [(2S)-1-oxopropan-2-yl]carbamate -> ? (75% conversion) [Hernandez 2018]; 4-methyl-2-oxopentanoate + benzyl [(2R)-1-oxopropan-2-yl]carbamate -> ? (52% conversion) [Hernandez 2018]; 4-methyl-2-oxopentanoate + benzyl [(2S)-1-oxopropan-2-yl]carbamate -> ? (50% conversion) [Hernandez 2018]
Metals and ions in Escherichia coli: Mg2+ (metal-dependent enzyme, Mg2+ activates) [Rea 2008]; Ni2+ (metal-dependent enzyme, Ni2+ activates. Compared to Mg2+ the Ni2+-activated enzyme has a higher turnover, resulting in an elevated substrate specificity constant) [Rea 2008]; Mg2+ (required) [Rakus 2008]; Mg2+ (natural metal cofactor) [Hernandez 2017]; Ni2+ (activates better than Mg2+) [Hernandez 2017]
KM in Escherichia coli: 0.05 mM for 4-hydroxy-2-oxohexanoate (pH 8.0, 25°C, 25°C, Ni2+-activated) [Rea 2008]; 0.078 mM for 2-dehydro-3-deoxy-L-rhamnonate (pH 8.0, 25°C, Mg2+-activated) [Rea 2008]; 0.1 mM for 4-hydroxy-2-oxopentanoate (pH 8.0, 25°C, 25°C, Ni2+-activated) [Rea 2008]; 0.1 mM for 4-hydroxy-2-oxoheptane-1,7-dioate (pH 8.0, 25°C, Ni2+-activated) [Rea 2008]; 0.14 mM for 2-dehydro-3-deoxy-L-mannonate (pH 8.0, 25°C, Mg2+-activated) [Rea 2008]; 0.15 mM for 4-hydroxy-2-oxoheptane-1,7-dioate (pH 8.0, 25°C, Mg2+-activated) [Rea 2008]; 0.8 mM for 2-dehydro-3-deoxy-L-lyxonate (pH 8.0, 25°C, Mg2+-activated) [Rea 2008]; 0.078 mM for 2-dehydro-3-deoxy-L-rhamnonate (pH 8.0, 25°C) [Rakus 2008]; 0.14 mM for 2-dehydro-3-deoxy-L-mannonate (pH 8.0, 25°C) [Rakus 2008]; 0.8 mM for 2-dehydro-3-deoxy-L-lyxonate (pH 8.0, 25°C) [Rakus 2008]
kcat in Escherichia coli: 0.3 s-1 for 2-dehydro-3-deoxy-L-rhamnonate (pH 8.0, 25°C, Mg2+-activated) [Rea 2008]; 0.3 s-1 for 2-dehydro-3-deoxy-L-lyxonate (pH 8.0, 25°C, Mg2+-activated) [Rea 2008]; 0.4 s-1 for 2-dehydro-3-deoxy-L-rhamnonate (pH 8.0, 25°C, Mg2+-activated) [Rea 2008]; 0.54 s-1 for 4-hydroxy-2-oxoheptane-1,7-dioate (pH 8.0, 25°C, Mg2+-activated) [Rea 2008]; 299 s-1 for 4-hydroxy-2-oxoheptane-1,7-dioate (pH 8.0, 25°C, Ni2+-activated) [Rea 2008]; 396 s-1 for 4-hydroxy-2-oxopentanoate (pH 8.0, 25°C, 25°C, Ni2+-activated) [Rea 2008]; 447 s-1 for 4-hydroxy-2-oxohexanoate (pH 8.0, 25°C, 25°C, Ni2+-activated) [Rea 2008]; 0.3 s-1 for 2-dehydro-3-deoxy-L-rhamnonate (pH 8.0, 25°C) [Rakus 2008]; 0.3 s-1 for 2-dehydro-3-deoxy-L-lyxonate (pH 8.0, 25°C) [Rakus 2008]; 0.4 s-1 for 2-dehydro-3-deoxy-L-rhamnonate (pH 8.0, 25°C) [Rakus 2008]
kcat/KM in Escherichia coli: 2.1 mM-1 s-1 for 2-dehydro-3-deoxy-L-mannonate (pH 8.0, 25°C, Mg2+-activated) [Rea 2008]; 3.6 mM-1 s-1 for 4-hydroxy-2-oxoheptane-1,7-dioate (pH 8.0, 25°C, Mg2+-activated) [Rea 2008]; 3.8 mM-1 s-1 for 2-dehydro-3-deoxy-L-lyxonate (pH 8.0, 25°C, Mg2+-activated) [Rea 2008]; 5.1 mM-1 s-1 for 2-dehydro-3-deoxy-L-rhamnonate (pH 8.0, 25°C, Mg2+-activated) [Rea 2008]; 2700 mM-1 s-1 for 4-hydroxy-2-oxoheptane-1,7-dioate (pH 8.0, 25°C, Ni2+-activated) [Rea 2008]; 3900 mM-1 s-1 for 4-hydroxy-2-oxopentanoate (pH 8.0, 25°C, 25°C, Ni2+-activated) [Rea 2008]; 9900 mM-1 s-1 for 4-hydroxy-2-oxohexanoate (pH 8.0, 25°C, 25°C, Ni2+-activated) [Rea 2008]; 2.1 mM-1 s-1 for 2-dehydro-3-deoxy-L-mannonate (pH 8.0, 25°C) [Rakus 2008]; 3.8 mM-1 s-1 for 2-dehydro-3-deoxy-L-lyxonate (pH 8.0, 25°C) [Rakus 2008]; 5.1 mM-1 s-1 for 2-dehydro-3-deoxy-L-rhamnonate (pH 8.0, 25°C) [Rakus 2008]
Variants in Escherichia coli: L216A (the mutant shows a high efficiency in the aldol additions of pyruvate) [Hernandez 2018]; W23A/L216A (the mutant shows a high efficiency in the aldol additions of pyruvate) [Hernandez 2018]; W23V (the mutant shows a high efficiency in the aldol additions of pyruvate) [Hernandez 2018]; W23V/F174V/L216A (the mutant shows a high efficiency in the aldol additions of pyruvate) [Hernandez 2018]; W23V/L216A (the mutant shows a high efficiency in the aldol additions of pyruvate) [Hernandez 2018]
pH optimum in Escherichia coli: 8 (assay at) [Rea 2008, Rakus 2008]
Temperature optimum in Escherichia coli: 25 °C (assay at) [Rea 2008, Rakus 2008]
Cloning in Escherichia coli: expression in Escherichia coli BL21(DE3) [Rakus 2008]; expressed in Escherichia coli M-15[pREP-4] cells [Hernandez 2017]
Purification in Escherichia coli: HiTrap column chromatography, and Superdex 200 gel filtration [Hernandez 2017]
Natural substrates and products in Azotobacter vinelandii: 2-dehydro-3-deoxy-L-rhamnonate -> pyruvate + (R)-lactaldehyde (preferred substrate) [Watanabe 2008]; 2-dehydro-3-deoxy-L-rhamnonate -> pyruvate + (L)-lactaldehyde [Watanabe 2009]
Substrates and products in Azotobacter vinelandii: 2-dehydro-3-deoxy-L-mannonate -> ? (6.7% activity compared to 2-dehydro-3-deoxy-L-rhamnonate) [Watanabe 2008]; 2-dehydro-3-deoxy-L-xylonate -> ? (7.6% activity compared to 2-dehydro-3-deoxy-L-rhamnonate) [Watanabe 2008]
Metals and ions in Azotobacter vinelandii: not stimulated by Mg2+, Co2+, Ni2+, Zn2+, Fe2+, Cu2+, and Ca2+ [Watanabe 2008]
Inhibitors (-) in Azotobacter vinelandii: Ca2+ (complete inhibition in the presence of Ca2+) [Watanabe 2008]; Co2+ (about 75% residual activity in the presence of Co2+) [Watanabe 2008]; Cu2+ (complete inhibition in the presence of Cu2+) [Watanabe 2008]; Fe2+ (complete inhibition in the presence of Fe2+) [Watanabe 2008]; Mg2+ (about 25% residual activity in the presence of Mg2+) [Watanabe 2008]; Ni2+ (about 10% residual activity in the presence of Ni2+) [Watanabe 2008]; Zn2+ (about 80% residual activity in the presence of Zn2+) [Watanabe 2008]
KM in Azotobacter vinelandii: 0.915 mM for 2-dehydro-3-deoxy-L-rhamnonate (in 50 mM sodium phosphate (pH 7.0), 5 mM Mn2+, temperature not specified in the publication) [Watanabe 2008]
kcat in Azotobacter vinelandii: 54.7 s-1 for 2-dehydro-3-deoxy-L-rhamnonate (in 50 mM sodium phosphate (pH 7.0), 5 mM Mn2+, temperature not specified in the publication) [Watanabe 2008]
kcat/KM in Azotobacter vinelandii: 60.2 mM-1 s-1 for 2-dehydro-3-deoxy-L-rhamnonate (in 50 mM sodium phosphate (pH 7.0), 5 mM Mn2+, temperature not specified in the publication) [Watanabe 2008]
Subunits in Azotobacter vinelandii: x * about 35000, SDS-PAGE [Watanabe 2008]
Cloning in Azotobacter vinelandii: expressed in Escherichia coli DH5alpha cells [Watanabe 2008]; expressed in a L-rhamnose-defective mutant of Escherichia coli [Watanabe 2009]
Purification in Azotobacter vinelandii: Ni-NTA column chromatography [Watanabe 2008]
Natural substrates and products in Scheffersomyces stipitis: 2-dehydro-3-deoxy-L-rhamnonate -> pyruvate + (R)-lactaldehyde [Twerdochlib 1994]; 2-dehydro-3-deoxy-L-rhamnonate -> pyruvate + (R)-lactaldehyde (preferred substrate) [Watanabe 2008]; 2-dehydro-3-deoxy-L-rhamnonate -> pyruvate + (L)-lactaldehyde [Watanabe 2009]
Substrates and products in Scheffersomyces stipitis: 2-dehydro-3-deoxy-L-mannonate -> ? (13.3% activity compared to 2-dehydro-3-deoxy-L-rhamnonate) [Watanabe 2008]; 2-dehydro-3-deoxy-L-xylonate -> ? (54.7% activity compared to 2-dehydro-3-deoxy-L-rhamnonate) [Watanabe 2008]
Metals and ions in Scheffersomyces stipitis: Co2+ (about 240% activity in the presence of Co2+) [Watanabe 2008]; Mg2+ (about 150% activity in the presence of Co2+) [Watanabe 2008]; Mg2+ (more than 250% activity in the presence of Mg2+, 5 mM MgCl2 used in assay conditions) [Watanabe 2008]; not stimulated by Zn2+, Fe2+, Cu2+, and Ca2+ [Watanabe 2008]; Ni2+ (about 140% activity in the presence of Ni2+) [Watanabe 2008]
KM in Scheffersomyces stipitis: 1.37 mM for 2-dehydro-3-deoxy-L-rhamnonate (in 50 mM sodium phosphate (pH 7.0), 5 mM Mn2+, temperature not specified in the publication) [Watanabe 2008]
kcat in Scheffersomyces stipitis: 49.3 s-1 for 2-dehydro-3-deoxy-L-rhamnonate (in 50 mM sodium phosphate (pH 7.0), 5 mM Mn2+, temperature not specified in the publication) [Watanabe 2008]
kcat/KM in Scheffersomyces stipitis: 36.2 mM-1 s-1 for 2-dehydro-3-deoxy-L-rhamnonate (in 50 mM sodium phosphate (pH 7.0), 5 mM Mn2+, temperature not specified in the publication) [Watanabe 2008]
Source tissue in Scheffersomyces stipitis: culture condition:L-rhamnose-grown cell [Twerdochlib 1994]
Subunits in Scheffersomyces stipitis: x * about 35000, SDS-PAGE [Watanabe 2008]
Cloning in Scheffersomyces stipitis: expressed in Escherichia coli DH5alpha cells [Watanabe 2008]; expressed in a L-rhamnose-defective mutant of Escherichia coli [Watanabe 2009]
Purification in Scheffersomyces stipitis: Ni-NTA column chromatography [Watanabe 2008]
Natural substrates and products in Schwanniomyces polymorphus: 2-dehydro-3-deoxy-L-rhamnonate -> pyruvate + (R)-lactaldehyde [Twerdochlib 1994]
Source tissue in Schwanniomyces polymorphus: culture condition:L-rhamnose-grown cell [Twerdochlib 1994]
Natural substrates and products in Schwanniomyces polymorphus 1747: 2-dehydro-3-deoxy-L-rhamnonate -> pyruvate + (R)-lactaldehyde [Twerdochlib 1994]

Enzyme: EC 4.1.2.53: 2-keto-3-deoxy-L-rhamnonate aldolase.
Class: Lyases > Carbon-carbon lyases > Aldehyde-lyases
Synonyms: 2-dehydro-3-deoxyrhamnonate aldolase, 2-keto-3-deoxy acid sugar aldolase, KDR aldolase, L-2-keto-3-deoxyrhamnonate aldolase, L-KDR aldolase, LRA4, YfaU
BRENDA pathways: degradation of hexoses
KEGG pathways: Fructose and mannose metabolism; Microbial metabolism in diverse environments
MetaCyc pathways: L-rhamnose degradation II
Protein in Escherichia coli: rhmA (P76469) [Rea 2008, Rakus 2008, Hernandez 2017, Hernandez 2018]
Names used in Escherichia coli: YfaU [Rea 2008, Rakus 2008, Hernandez 2017, Hernandez 2018]; 2-dehydro-3-deoxyrhamnonate aldolase [Rakus 2008, Hernandez 2018]; 2-keto-3-deoxy acid sugar aldolase [Rakus 2008]; KDR aldolase [Rakus 2008]
Protein in Azotobacter vinelandii: studied in [Watanabe 2008, Watanabe 2009]
Names used in Azotobacter vinelandii: L-KDR aldolase [Watanabe 2008, Watanabe 2009]; LRA4 [Watanabe 2008, Watanabe 2009]; L-2-keto-3-deoxyrhamnonate aldolase [Watanabe 2009]
Protein in Scheffersomyces stipitis: studied in [Twerdochlib 1994, Watanabe 2008, Watanabe 2009]
Names used in Scheffersomyces stipitis: L-KDR aldolase [Watanabe 2008, Watanabe 2009]; LRA4 [Watanabe 2008, Watanabe 2009]; L-2-keto-3-deoxyrhamnonate aldolase [Watanabe 2009]
Protein in Schwanniomyces polymorphus: studied in [Twerdochlib 1994]
Protein in Schwanniomyces polymorphus 1747: studied in [Twerdochlib 1994]
Protein in Scheffersomyces stipitis NRC 5568: studied in [Twerdochlib 1994]

References:
[Twerdochlib 1994] Twerdochlib, A.L.; Pedrosa, F.O.; Funayama, S.; Rigo, L.U. L-Rhamnose metabolism in Pichia stipitis and Debaryomyces polymorphus (1994), Can. J. Microbiol., 40, 896-902.
[Watanabe 2008] Watanabe, S.; Saimura, M.; Makino, K. Eukaryotic and bacterial gene clusters related to an alternative pathway of non-phosphorylated L-rhamnose metabolism (2008), J. Biol. Chem., 283, 20372-20382.
[Rea 2008] Rea, D.; Hovington, R.; Rakus, J.F.; Gerlt, J.A.; Fueloep, V.; Bugg, T.D.; Roper, D.I. Crystal structure and functional assignment of YfaU, a metal ion dependent class II aldolase from Escherichia coli K12 (2008), Biochemistry, 47, 9955-9965.
[Rakus 2008] Rakus, J.F.; Fedorov, A.A.; Fedorov, E.V.; Glasner, M.E.; Hubbard, B.K.; Delli, J.D.; Babbitt, P.C.; Almo, S.C.; Gerlt, J.A. Evolution of enzymatic activities in the enolase superfamily: L-rhamnonate dehydratase (2008), Biochemistry, 47, 9944-9954.
[Watanabe 2009] Watanabe, S.; Makino, K. Novel modified version of nonphosphorylated sugar metabolism-an alternative L-rhamnose pathway of Sphingomonas sp (2009), FEBS J., 276, 1554-1567.
[Hernandez 2017] Hernandez, K.; Gomez, A.; Joglar, J.; Bujons, J.; Parella, T.; Clapes, P. 2-Keto-3-deoxy-L-rhamnonate aldolase (YfaU) as catalyst in aldol additions of pyruvate to amino aldehyde derivatives (2017), Adv. Synth. Catal., 359, 2090-2100 .
[Hernandez 2018] Hernandez, K.; Joglar, J.; Bujons, J.; Parella, T.; Clapes, P. Nucleophile promiscuity of engineered class II pyruvate aldolase YfaU from E. coli (2018), Angew. Chem. Int. Ed. Engl., 57, 3583-3587 .